Hedgehog signalling and SMO inhibitors action in MB
Phase I and phase II sonidegib and vismodegib clinical trials for the treatment of paediatric and adult MB patients: a systemic review and meta-analysis. Yuchen Li, et al. Acta Neuropathol Commun. 2019;7:123. PMC6668073, F4

Hedgehog signalling and SMO inhibitors action in MB. a. Hedgehog (Hh) proteins (Sonic, Indian, or Desert Hedgehog) bind to PTCH1 transmembrane protein. Binding to PTCH1 relieves inhibition of smoothened (SMO). Active SMO moves to cilium and promotes to release suppressor of fused (SUFU) inhibition of glioma-associated oncogene (GLI) proteins. Activated GLI proteins then translocate to the nucleus to affect transcription of SHH target genes (ie, GLI1, GLI2, PTCH1, PTCH2, and MYCN). Vismodegib and sonidegib bind to the extracellular domain of SMO, inhibiting downstream signalling. Most commonly mutations in MB associated with Hh pathway includes, mutations in PTCH1 (red star, favourable prognostic mutation), SMO and SUFU (brown star, worse prognostic mutations). b. SMO inhibitors inhibit Hh pathway signalling by preventing activation of SMO

Text mining of the figure suggests these Homo sapiens genes: SMO, SUFU, GLI2, GLI3, PTCH1, GLI1, PTCH2, MYCN
